MNXR101334: Monoacylglycerol 2 (cho) exchange

Reaction: Monoacylglycerol 2 (MNXM162766) [side 1] = Monoacylglycerol 2 (MNXM162766) [side 2]
Mass and charge balanced. Transport between compartments.

The same reaction in each source database:
- BiGG EX_mag_cho_e (Monoacylglycerol 2 (cho) exchange): Monoacylglycerol 2 [model boundary] = Monoacylglycerol 2 [extracellular]
- BiGG MAGt_cho (Monoacylglycerol 2 transport): Monoacylglycerol 2 [cytosol] = Monoacylglycerol 2 [extracellular]
